MNXR198994: 3'-phosphoadenylyl-sulfate:omega-hydroxy-beta-dihydromenaquinone-9 sulfotransferase

Reaction: adenosine 3',5'-bisphosphate + omega-Sulfo-beta-dihydromenaquinone-9 = 3'-phosphoadenylyl sulfate + omega-Hydroxy-beta-dihydromenaquinone-9
Mass and charge balanced.
Compounds:
- adenosine 3',5'-bisphosphate (MNXM1103458; chebi:58343), C10H11N5O10P2, charge -4, SMILES NC1=NC=NC2=C1N=CN2[C@@H]1O[C@H](COP(=O)([O-])[O-])[C@@H](OP(=O)([O-])[O-])[C@H]1O
- omega-Sulfo-beta-dihydromenaquinone-9 (MNXM1372664; keggC:C22399), C56H82O6S, charge 0, SMILES CC1=C(C/C=C(\C)CCCC(C)CC/C=C(\C)CC/C=C(\C)CC/C=C(\C)CC/C=C(\C)CC/C=C(\C)CC/C=C(\C)CC/C=C(\C)COS(=O)(=O)O)C(=O)C2=CC=CC=C2C1=O
- 3'-phosphoadenylyl sulfate (MNXM1104555; chebi:58339), C10H11N5O13P2S, charge -4, SMILES NC1=NC=NC2=C1N=CN2[C@@H]1O[C@H](COP(=O)([O-])OS(=O)(=O)[O-])[C@@H](OP(=O)([O-])[O-])[C@H]1O
- omega-Hydroxy-beta-dihydromenaquinone-9 (MNXM1368600; keggC:C21885), C56H82O3, charge 0, SMILES CC1=C(C/C=C(\C)CCCC(C)CC/C=C(\C)CC/C=C(\C)CC/C=C(\C)CC/C=C(\C)CC/C=C(\C)CC/C=C(\C)CC/C=C(\C)CO)C(=O)C2=CC=CC=C2C1=O
EC numbers: 2.8.2.40 (omega-hydroxy-beta-dihydromenaquinone-9 sulfotransferase)

The same reaction in each source database:
- KEGG R12794 (3'-phosphoadenylyl-sulfate:omega-hydroxy-beta-dihydromenaquinone-9 sulfotransferase): 3'-Phosphoadenylyl sulfate + omega-Hydroxy-beta-dihydromenaquinone-9 <=> Adenosine 3',5'-bisphosphate + omega-Sulfo-beta-dihydromenaquinone-9
